MNXR171859: reaction in the MetaNetX namespace

Reaction: 3 H(+) + 3 O2 + 3 NADPH + probetaenone I = 3 NADP(+) + betaenone B + 3 H2O
Mass and charge balanced.
Compounds:
- H(+) (MNXM1; mnx:PROTON), H, charge 1, SMILES [H+]
- O2 (MNXM735438; chebi:15379), O2, charge 0, SMILES O=O
- NADPH (MNXM738702; chebi:57783), C21H26N7O17P3, charge -4, SMILES NC(=O)C1=CN([C@@H]2O[C@H](COP(=O)([O-])OP(=O)([O-])OC[C@H]3O[C@@H](N4C=NC5=C4N=CN=C5N)[C@H](OP(=O)([O-])[O-])[C@@H]3O)[C@@H](O)[C@H]2O)C=CC1
- probetaenone I (MNXM747839; chebi:145062), C21H36O2, charge 0, SMILES CC[C@@H](C)[C@H]1C(C)=C[C@H]2C[C@@H](C)C[C@@H](C)[C@@H]2[C@@]1(C)C(=O)CCO
- NADP(+) (MNXM5; chebi:58349), C21H25N7O17P3, charge -3, SMILES NC(=O)C1=CC=C[N+]([C@@H]2O[C@H](COP(=O)([O-])OP(=O)([O-])OC[C@H]3O[C@@H](N4C=NC5=C4N=CN=C5N)[C@H](OP(=O)([O-])[O-])[C@@H]3O)[C@@H](O)[C@H]2O)=C1
- betaenone B (MNXM747836; chebi:145054), C21H36O5, charge 0, SMILES CC[C@@H](C)[C@@H]1[C@](C)(C(=O)CCO)[C@H]2[C@H](C)C[C@@](C)(O)C[C@@H]2C(=O)[C@@]1(C)O
- H2O (WATER; mnx:WATER), H2O, charge 0, SMILES [H]O[H]

The same reaction in each source database:
- Rhea 62720: probetaenone I + 3 NADPH + 3 O2 + 3 H(+) = betaenone B + 3 NADP(+) + 3 H2O
